Type: protein
Organism: Homo sapiens

Targets:
- [this protein] up-regulates Protein_localization_to_peroxisome (phenotype) (indirect). PMID 26476099
- [this protein] up-regulates the activity of PEX1 by binding. PMID 12717447
- [this protein] up-regulates the activity of PEX5 by binding. PMID 16314507

Regulator: PEX6
Identifier: Q13608
Protein name: Peroxisomal ATPase PEX6